Organism: Oryza sativa subsp. japonica (Rice)

Member: Beta-1,2-xylosyltransferase RCN11, gene RCN11 (Os08g0503800), UniProt Q6ZFH6, EC 2.4.2.-
  Location: Golgi apparatus membrane; Single-pass type II membrane protein
  Function: Glycosyltransferase involved in the xylosylation of N-glycans (PubMed:26025522). Possesses beta-1,2-xylosyltransferase activity, transferring xylose from UDP-xylose to the core beta-linked mannose of N-glycans (PubMed:26025522). Beta-1,2-linked xylose residues on N-glycans are critical for seed germination and plant development and growth under conditions of abiotic stress (PubMed:26025522).
  Evidence for the pathway: curator inference
Member: Alpha-1,3-arabinosyltransferase XAT2, gene XAT2 (Os02g0330200), UniProt Q6ZFR0, EC 2.4.2.-
  Location: Golgi apparatus membrane; Single-pass type II membrane protein
  Function: Glycosyltransferase involved in the arabinosylation of xylan, the major hemicellulose (non-cellulosic component) of primary and secondary walls of angiosperms (PubMed:22215597). Possesses alpha-1,3-arabinosyltransferase activity, transferring an arabinofuranose residue to the xylan backbone (PubMed:22215597).
  Evidence for the pathway: curator inference
Member: Alpha-1,3-arabinosyltransferase XAT3, gene XAT3 (Os03g0567600), UniProt Q10I20, EC 2.4.2.-
  Location: Golgi apparatus membrane; Single-pass type II membrane protein
  Function: Glycosyltransferase involved in the arabinosylation of xylan, the major hemicellulose (non-cellulosic component) of primary and secondary walls of angiosperms (PubMed:22215597). Possesses alpha-1,3-arabinosyltransferase activity, transferring an arabinofuranose residue to the xylan backbone (PubMed:22215597).
  Evidence for the pathway: curator inference
Member: Beta-1,2-xylosyltransferease XAX1, gene XAX1 (Os02g0329800), UniProt Q6Z7I3, EC 2.4.2.-
  Location: Golgi apparatus membrane; Single-pass type II membrane protein
  Function: Glycosyltransferase involved in the xylosylation of xylan, the major hemicellulose (non-cellulosic component) of primary and secondary walls of angiosperms (PubMed:23027943). Possesses beta-1,2-xylosyltransferase activity, transferring xylose from UDP-xylose to the xylan backbone (PubMed:23027943).
  Evidence for the pathway: curator inference
Member: Beta-1,2-xylosyltransferase XYXT1, gene XYXT1 (Os06g0707000), UniProt Q5Z8T8, EC 2.4.2.-
  Location: Golgi apparatus membrane; Single-pass type II membrane protein
  Function: Glycosyltransferase involved in the xylosylation of xylan, the major hemicellulose (non-cellulosic component) of primary and secondary walls of angiosperms (PubMed:29325159). Possesses beta-1,2-xylosyltransferase activity, transferring xylose from UDP-xylose to the xylan backbone (PubMed:29325159). Catalyzes the addition of 2-O-xylosyl side chains to the xylan backbone (PubMed:29325159).
  Evidence for the pathway: curator inference

Pathway: Glycan metabolism in Oryza sativa subsp. japonica (Rice).
